EC 3.1.1.2: arylesterase (BRENDA) (part 2 of 10)
Reaction: a phenyl acetate + H2O = a phenol + acetate

Protein (continued):
- PON1 (P27169) (variant Q192 and R192); Homo sapiens [Billecke 2000]
- PON1 (P27169), PON2 (Q15165), PON3 (Q15166); Homo sapiens [Draganov 2005]
- PON1 (P27170); Oryctolagus cuniculus [Le 2015]
- Pon1 (P52430); Mus musculus [Efrat 2009, Lopez-Oliva 2009, Nus 2008, Rozenberg 2008, Jaichander 2008]
- Pon1 (P55159); Rattus norvegicus [Farid 2008, Nus 2008, Abraham 2008]
- PON3 (Q15166); Homo sapiens [Lu 2005, Aharoni 2004, Lu 2006]
- Pon3 (Q62087); Mus musculus [Aharoni 2004]
- Pon3 (Q68FP2) (male Wistar rats); Rattus norvegicus [Rodrigo 2003]
- PON3 (Q9BGN0); Oryctolagus cuniculus [Aharoni 2004]
- pte (Q4J6Z8); Sulfolobus acidocaldarius, Sulfolobus acidocaldarius DSM 639 [Bzdrenga 2014]
- Q7WZT5 (LILA, enzyme EstB, gene estB); Lacticaseibacillus casei [Fenster 2003]
- VMUT_2255 (F0QXN6); Vulcanisaeta moutnovskia [Kallnik 2014]

Reaction and mechanism:
- a phenyl acetate + H2O = a phenol + acetate (H115 acts as general base, H134 acts in a proton shuttle mechanismto increase H115s basicity); Oryctolagus cuniculus [Harel 2004]
- a phenyl acetate + H2O = a phenol + acetate (catalytic triad consists of S94, D222 and H251, the active site is significantly occluded); Pseudomonas fluorescens [Cheeseman 2004]

Natural substrates and products:
- PON1 hydrolyses esters, including organophosphates and lactones, and exhibits anti-atherogenic properties, the enzyme is associated to high-density-lipoprotein, bound together with the human phosphate binding protein; Homo sapiens [Renault 2006]
- PON1 hydrolyzes organophosphates, such as paraoxon, aromatic esters, for instance, phenyl acetate, and also lipid peroxidation products, and reduces the accumulation of them, PON1 prevents the acceleration of atherosclerosis, exhibits antioxidant ability, and assumes an antiatherogenic property. Negative correlation between the activity of PON1 and the level of lipid hydroperoxides in the rheumatoid arthritis patient group, overview; Homo sapiens [Isik 2007]
- PON1 is not able to prevent macrophage oxidative stress, however, is able to retard macrophage-induced low-density lipoprotein oxidation; Homo sapiens [Liu 2008]
- PON1 plays a key role in the protection of low density lipoproteins and high density lipoproteins from oxidation by hydrolyzing activated phospholipids and lipid peroxide products; Homo sapiens [Camuzcuoglu 2009a]
- paraoxonase-1 is an enzyme with three activities which are inversely related to cardiovascular diseases, paraoxonase and arylesterase activities are involved in coronary artery disease, overview; Homo sapiens [Gur 2006]
- polymorphisms allele frequency in relation to exposure of individuals to organophosphates, overview; Homo sapiens [Sirivarasai 2007]
- the active site of the enzyme is characterized by two distinct binding regions, the hydrophobic binding site for arylesters/lactones and the paraoxon binding site for phosphotriesters; Homo sapiens [Hu 2009]
- the enzyme is important in the mechanism of organophosphorous toxicity; Homo sapiens [Sirivarasai 2007]
- the enzyme is located on high-density lipoprotein and prevents low-density-lipoprotein and high-density-lipoprotein oxidation both in vivo and in vitro through hydrolysis of lipid peroxides, the risk of ischemic stroke is related to the genotype of PON1 192RQ polymorphisms, overview; Homo sapiens [Can Demirdoegen 2008]
- the enzyme is one of the HDL-associated antioxidant proteins, overview; Homo sapiens [Nguyen 2004]
- phenyl acetate + H2O -> ?; Streptomyces olivochromogenes, Saccharomyces cerevisiae, Petroselinum crispum, Macrobrachium lamarrei, Bos taurus, Felis catus, Cavia porcellus [Johnson 1988, Toshimitsu 1986, Matern 1983, Murthy 1980, Don 1975, Ecobichon 1974, Kitchen 1973, Bosmann 1972]
- phenyl acetate + H2O -> phenol + acetate; Oryctolagus cuniculus [Le 2015]
- phenylacetate + H2O -> phenol + acetate; Homo sapiens [Sirivarasai 2007]

Substrates and products:
- PON1 catalyses the hydrolysis of arylesters, toxic organophosphate compounds, carbamates and lactones, shows higher arylesterase than paraoxonase activity; Homo sapiens [Pasca 2010]
- PON1 contains paraoxonase and arylesterase activities; Homo sapiens [Kasprzak 2009]
- PON1 hydrolyzes organophosphates, arylesters and lactones, whereas the lactones activity is assumed as the physio/pathological one; Homo sapiens [Tavori 2008]
- PON1 is an high density lipoprotein-associated enzyme with three activities: paraoxonase, arylesterase and dyazoxonase; Homo sapiens [Camuzcuoglu 2009a]
- does not hydrolyse demeton-S-methyl; Homo sapiens [Stoltz 2008]
- does not use paraoxon as a substrate; Mus musculus [Chang 2008]
- molecular docking of substrates to wild-type and mutant enzymes using the crystal structure of PON1 (PDB ID 3SRG with resolution 2.19 A), overview. The enzyme is a paraoxonase (EC 3.1.8.1) that also shows arylesterase activity (EC 3.1.1.2) with phenyl acetate as substrate; Oryctolagus cuniculus [Le 2015]
- no activity with 4-nitrophenyl caprylate and diclofop methyl; Triticum aestivum [Cummins 2001]
- no activity with 4-nitrophenyl decanoate; Sulfolobus acidocaldarius, Sulfolobus acidocaldarius DSM 639 [Bzdrenga 2014]
- no activity with 4-nitrophenyl laurate and 4-nitrophenyl palmitate; Archaeoglobus fulgidus [Kim 2008]
- no activity with ethyl acetate, ethyl propionate, ethyl butanoate, ethyl pentanoate, propyl acetate, butyl acetate, hexanoyl acetate, and 4-nitrophenyl esters of chain length C10-C16; Lacticaseibacillus casei [Fenster 2003]
- no activity with phenyl acetate, 4-nitrophenyl-decanoate or 3-phenyl acetate; Sulfolobus islandicus, Sulfolobus islandicus M.16.4 [Hiblot 2012]
- paraoxonase 1 enzyme with three activities, which are paraoxonase, arylesterase and diazoxonase; Homo sapiens [Yildiz 2008]
- rhPON3 can effectively delay and inhibit oxidation of high density lipoprotein in vitro; Homo sapiens [Lu 2006]
- substrate specificity of this arylesterase is higher toward short chain pnitrophenyl esters (C2 to C4) and also toward aromatic esters, such as phenyl acetate. enzyme is a serine esterase, the catalytic triad is composed of residues Ser163, Asp263, and His293 in the active site; Gluconobacter oxydans, Gluconobacter oxydans 621H [Navarro-Gonzalez 2012]
- substrate specificity, no activity with 4-nitrophenyl caprate, 4-nitrophenyl laurate, 4-nitrophenyl phosphate, 4-nitrophenyl sulfate, 4-nitrophenyl beta-D-glucuronide, 4-nitrophenyl phenylphosphonate, stearoyl-CoA, palmitoyl-CoA, methylacetylsalicylate, ethyl acetate, propyl acetate, isopropyl acetate, butyl acetate, isobutyl acetate, isoamyl acetate, and caproyl acetate; Lactobacillus helveticus, Lactobacillus helveticus CNRZ32 [Fenster 2000]
- the enzyme can delay and inhibit low-density lipoprotein oxidation in a dose-dependent manner; Homo sapiens [Lu 2005]
- the enzyme contains arylesterase, paraoxonase, and lactonase activities; Homo sapiens [Rock 2008]
- the enzyme exhibits a substrate preference for short-chain fatty-acid esters such as C2 or C4 with an (R)-preference; Sinorhizobium meliloti [Hwang 2011]
- the enzyme has no activity towards 4-nitrophenyl esters with acyl chains longer than C8 like 4-nitrophenyl caprylate, 4-nitrophenyl caprate, 4-nitrophenyl palmitate, as well as 4-nitrophenyl phosphate and methyl parathion; uncultured organism [Wang 2011]
- the enzyme is a carboxylesterase and has highest activity with 4-nitrophenyl butyrate, activity decreases with acylglycerols containing longer carbon chains; Archaeoglobus fulgidus [Kim 2008]
- the phenyl acetate esterase activity of paraoxonase-1 shows normal solvent kinetic isotope effects, while proton inventory analysis indicates that two protons contribute to the kinetic isotope effect. Moderate competitive inhibition with the phenyl methylphosphonate anion reveals that the rate-limiting transition state suboptimally resembles the tetrahedral intermediate. Despite the presence of the Ca2+-promoted oxyanion hole, the catalytic power can be mostly rationalized by concerted two-proton exchange reorganisation at the active site; Homo sapiens [Bavec 2014]
- the rate-limiting step is the nucleophilic attack of the carbonyl group of the substrate by a water molecule. The active site is preorganized with no induced fit, and the enzyme-bound calcium plays an important role in stabilizing both the substrate and the transition state; Homo sapiens [Debord 2014]
- 1-naphthyl acetate + H2O -> 1-naphthol + acetate; Saccharomyces cerevisiae, Petroselinum crispum, Felis catus, Helicoverpa armigera, Helicoverpa armigera Huebner, Gluconobacter oxydans, Gluconobacter oxydans 621H [Toshimitsu 1986, Matern 1983, Ecobichon 1974, Young 2005, Inmaculada 2016]
- 1-naphthyl acetate + H2O -> 1-naphthol + acetate (0.1% of the activity with phenyl acetate); Oryctolagus cuniculus [Kuo 1995]
- 1-naphthyl acetate + H2O -> 1-naphthol + acetate (0.1% of the activity with phenyl acetate, A-type enzyme. 0.25% of the activity with phenyl acetate, B-type enzyme); Homo sapiens [Kuo 1995]
- 1-naphthyl acetate + H2O -> 1-naphthol + acetate (15.4% activity compared to 4-nitrophenyl acetate); uncultured organism [Wang 2011]
- 1-naphthyl butyrate + H2O -> 1-naphthol + butyrate; Gluconobacter oxydans [Inmaculada 2016]
- 1-phenylvinyl acetate + H2O -> 1-phenylethylenol + acetate; Homo sapiens [Khersonsky 2005]
- 2,2,2-trifluoroethyl acetate + H2O -> 2,2,2-trifluoroethanol + acetate; Homo sapiens [Khersonsky 2005]
- 2,2-difluoroethyl acetate + H2O -> 2,2-difluoroethanol + acetate; Homo sapiens [Khersonsky 2005]
- 2,3-difluorophenyl acetate + H2O -> 2,3-difluorophenol + acetate; Homo sapiens [Khersonsky 2005]
- 2,4-difluorophenyl acetate + H2O -> 2,4-difluorophenol + acetate; Homo sapiens [Khersonsky 2005]
- 2,6-difluorophenyl acetate + H2O -> 2,6-difluorophenol + acetate; Homo sapiens [Khersonsky 2005]
- 2-carboxythiophenyl acetate + H2O -> 2-carboxythiophenol + acetate; Homo sapiens [Lorentz 2001]
- 2-fluoroethyl acetate + H2O -> 2-fluoroethanol + acetate; Homo sapiens [Khersonsky 2005]
- 2-fluorophenyl acetate + H2O -> 2-fluorophenol + acetate; Homo sapiens [Khersonsky 2005]
- 2-methoxythiophenyl acetate + H2O -> 2-methoxythiophenol + acetate; Homo sapiens [Lorentz 2001]
- 2-naphthyl acetate + H2O -> 2-naphthol + acetate; Saccharomyces cerevisiae, Macrobrachium lamarrei, Homo sapiens, Oryctolagus cuniculus, Mus musculus, Brevundimonas diminuta, Gluconobacter oxydans, Gluconobacter oxydans 621H [Toshimitsu 1986, Murthy 1980, Reiner 1995, Smolen 1991, Khersonsky 2006, Aharoni 2004, Roodveldt 2005, Kanamori-Kataoka 2009, Navarro-Gonzalez 2012, Inmaculada 2016]
- 2-naphthyl acetate + H2O -> 2-naphthol + acetate (13.5% of the activity with phenyl acetate); Oryctolagus cuniculus [Kuo 1995]
- 2-naphthyl acetate + H2O -> 2-naphthol + acetate (5.5% of the activity with phenyl acetate, A-type enzyme. 7% of the activity with phenyl acetate, B-type enzyme); Homo sapiens [Kuo 1995]
- 2-naphthyl butanoate + H2O -> 2-naphthol + butanoate; Gluconobacter oxydans [Navarro-Gonzalez 2012]
- 2-naphthyl butyrate + H2O -> 2-naphthol + butyrate; Gluconobacter oxydans [Inmaculada 2016]
- 2-nitrophenyl acetate + H2O -> 2-nitrophenol + acetate; Homo sapiens [Smolen 1991]
- 2-nitrophenyl acetate + H2O -> 2-nitrophenol + acetate (2.1% of the activity with phenyl acetate, A-type enzyme. 2% of the activity with phenyl acetate, B-type enzyme); Homo sapiens [Kuo 1995]
- 2-nitrophenyl acetate + H2O -> 2-nitrophenol + acetate (29% of the activity with phenyl acetate); Oryctolagus cuniculus [Kuo 1995]
- 3,4-dimethyl phenyl acetate + H2O -> 3,4-dimethylphenol + acetate; Homo sapiens [Khersonsky 2005]
- 3-acetoxypyridine + H2O -> ?; Lactobacillus helveticus [Fenster 2000]
- 3-cyanophenyl acetate + H2O -> 3-cyanophenol + acetate; Homo sapiens [Khersonsky 2005]
- 3-fluorophenyl acetate + H2O -> 3-fluorophenol + acetate; Homo sapiens [Khersonsky 2005]
- 3-naphthyl acetate + H2O -> 3-naphthol + acetate; Gluconobacter oxydans [Navarro-Gonzalez 2012]
- 3-naphthyl butanoate + H2O -> 3-naphthol + butanoate; Gluconobacter oxydans [Navarro-Gonzalez 2012]
- 3-nitrophenyl acetate + H2O -> 3-nitrophenol + acetate; Homo sapiens [Khersonsky 2005]
- 4-(chloromethyl)phenyl acetate + H2O -> 4-chloromethyl phenol + acetate; Homo sapiens [Garces 2008, Richter 2009]
- 4-acetoxyacetophenone + H2O -> 4-hydroxyacetophenone + acetate; Homo sapiens [Khersonsky 2005]
- 4-acetoxybenzaldehyde + H2O -> 4-hydroxybenzaldehyde + acetate; Homo sapiens [Khersonsky 2005]
- 4-acetoxybenzaldehyde + H2O -> ?; Lactobacillus helveticus, Homo sapiens [Fenster 2000, Hu 2009]
- 4-carboxyphenyl acetate + H2O -> 4-carboxyphenol + acetate; Homo sapiens [Lorentz 2001]
- 4-chlorophenyl acetate + H2O -> 4-chlorophenol + acetate; Homo sapiens [Khersonsky 2005]
- 4-cyanophenyl acetate + H2O -> 4-cyanophenol + acetate; Homo sapiens [Khersonsky 2005]
- 4-diethyl phosphate methyl benzoate + H2O -> ?; Homo sapiens [Khersonsky 2005]
- 4-methoxy phenyl acetate + H2O -> 4-methoxy phenol + acetate; Homo sapiens [Khersonsky 2005]
- 4-methylphenyl acetate + H2O -> 4-methylphenol + acetate; Homo sapiens [Khersonsky 2005]
- 4-nitrophenyl acetate + H2O -> 4-nitrophenol + acetate; Streptomyces olivochromogenes, Felis catus, Cavia porcellus, Homo sapiens, Lactobacillus helveticus, Lactobacillus helveticus CNRZ32, Lacticaseibacillus casei, Triticum aestivum, Avena fatua, Alopecurus myosuroides, Diabrotica virgifera virgifera, Lumbricus terrestris, Oryctolagus cuniculus, Sulfolobus islandicus, Sulfolobus islandicus M.16.4, Sulfolobus acidocaldarius, Sulfolobus acidocaldarius DSM 639, Gluconobacter oxydans, Gluconobacter oxydans 621H, Lactiplantibacillus plantarum, Vulcanisaeta moutnovskia [Johnson 1988, Ecobichon 1974, Bosmann 1972, Smolen 1991, Haagen 1992, Fenster 2000, Fenster 2003, Cummins 2001, Khersonsky 2005, Zhou 2004, Moon 2005, Yildiz 2008, Keskin 2009, Antognelli 2009, Valiyaveettil 2010, Valiyaveettil 2011a, Valiyaveettil 2011b, Hiblot 2012, Bzdrenga 2014, Navarro-Gonzalez 2012, Esteban-Torres 2014, Kallnik 2014, Abulimite 2015, Inmaculada 2016]
- 4-nitrophenyl acetate + H2O -> 4-nitrophenol + acetate (2.5% of the activity with phenyl acetate, A-type enzyme. 3.5% of the activity with phenyl acetate, B-type enzyme); Homo sapiens [Kuo 1995]
- 4-nitrophenyl acetate + H2O -> 4-nitrophenol + acetate (31% of the activity with phenyl acetate); Oryctolagus cuniculus [Kuo 1995]
- 4-nitrophenyl acetate + H2O -> 4-nitrophenol + acetate (activity is 2.6fold higher than that with PON1 (P27169 (UniProt))); Homo sapiens [Draganov 2005]
- 4-nitrophenyl acetate + H2O -> 4-nitrophenol + acetate (activity is about 40% of the activity with PON3 (Q15166 (UniProt))); Homo sapiens [Draganov 2005]
- 4-nitrophenyl acetate + H2O -> 4-nitrophenol + acetate (activity is about 5% of that with PON1 (P27169 (UniProt))); Homo sapiens [Draganov 2005]
- 4-nitrophenyl acetate + H2O -> 4-nitrophenol + acetate (highest catalytic efficiency (100% activity)); uncultured organism [Wang 2011]
- 4-nitrophenyl acetate + H2O -> 4-nitrophenol + acetate (inversely proportional relationship between the maximum specific growth rates of rhizobia strains and the activity of the entire alpha-esterase and beta-esterase pattern); Sinorhizobium meliloti, Bradyrhizobium japonicum, Rhizobium leguminosarum, Mesorhizobium loti, Bradyrhizobium elkanii, Rhizobium leguminosarum D70 [Grassano 2009]
- 4-nitrophenyl acetate + H2O => 4-nitrophenol + acetate; Cavia porcellus [Bosmann 1972]
- 4-nitrophenyl acetate + H2O shows maximum activity (100%) against p-nitrophenyl acetate; products: 4-nitrophenol + acetate; Sinorhizobium meliloti 1021 [Hwang 2010]
- 4-nitrophenyl butanoate + H2O -> 4-nitrophenol + butanoate; Gluconobacter oxydans, Gluconobacter oxydans 621H [Navarro-Gonzalez 2012]
- 4-nitrophenyl butanoate + H2O -> 4-nitrophenol + butanoate (about 15% of the activity with 4-nitrophenyl acetate); Lactiplantibacillus plantarum [Esteban-Torres 2014]
- 4-nitrophenyl butyrate + H2O -> 4-nitrophenol + butyrate; Lactobacillus helveticus, Lacticaseibacillus casei, Saccharolobus solfataricus, Saccharolobus solfataricus P1, Sinorhizobium meliloti 1021, Pseudomonas oleovorans [Fenster 2000, Fenster 2003, Park 2008, Hwang 2010, Haernvall 2017]
- 4-nitrophenyl butyrate + H2O -> 4-nitrophenol + butyrate (19.7% activity compared to 4-nitrophenyl acetate); uncultured organism [Wang 2011]
- 4-nitrophenyl butyrate + H2O -> 4-nitrophenol + butyrate (activity is similar to that with PON1 (P27169 (UniProt))); Homo sapiens [Draganov 2005]
- 4-nitrophenyl butyrate + H2O -> 4-nitrophenol + butyrate (best substrate); Gluconobacter oxydans, Gluconobacter oxydans 621H [Inmaculada 2016]
- 4-nitrophenyl butyrate + H2O -> 4-nitrophenol + butyrate (highest specific activity); Archaeoglobus fulgidus [Kim 2008]
- 4-nitrophenyl caprate + H2O -> 4-nitrophenol + caprate; Saccharolobus solfataricus [Park 2008]
- 4-nitrophenyl caproate + H2O -> 4-nitrophenol + caproate; Lactobacillus helveticus, Saccharolobus solfataricus, Saccharolobus solfataricus P1 [Fenster 2000, Park 2008]
- 4-nitrophenyl caproate + H2O -> 4-nitrophenol + caproate (4.1% activity compared to 4-nitrophenyl acetate); uncultured organism [Wang 2011]
- 4-nitrophenyl caprylate + H2O -> 4-nitrophenol + caprylate; Lactobacillus helveticus, Saccharolobus solfataricus, Gluconobacter oxydans [Fenster 2000, Park 2008, Inmaculada 2016]
- 4-nitrophenyl caprylate + H2O -> 4-nitrophenol + caprylate (10% activity compared to 4-nitrophenyl butyrate); Archaeoglobus fulgidus [Kim 2008]
- 4-nitrophenyl caprylate + H2O -> 4-nitrophenol + caprylate (about 10% of the activity with 4-nitrophenyl acetate); Lactiplantibacillus plantarum [Esteban-Torres 2014]
- 4-nitrophenyl decanoate + H2O -> 4-nitrophenol + decanoate; Lacticaseibacillus casei [Fenster 2003]
- 4-nitrophenyl decanoate + H2O low activity; products: 4-nitrophenol + decanoate; Sinorhizobium meliloti 1021 [Hwang 2010]
- 4-nitrophenyl diethylphosphate + H2O -> diethylphosphate + 4-nitrophenol; Homo sapiens, Saccharolobus solfataricus [Park 2006, Park 2008]
- 4-nitrophenyl hexanoate + H2O -> 4-nitrophenol + hexanoate; Lacticaseibacillus casei, Archaeoglobus fulgidus [Fenster 2003, Kim 2008]
- 4-nitrophenyl laurate + H2O -> 4-nitrophenol + laurate; Saccharolobus solfataricus, Gluconobacter oxydans [Park 2008, Inmaculada 2016]
- 4-nitrophenyl laurate + H2O -> 4-nitrophenol + laurate (about 10% of the activity with 4-nitrophenyl acetate); Lactiplantibacillus plantarum [Esteban-Torres 2014]
- 4-nitrophenyl myristate + H2O -> 4-nitrophenol + myristate (about 10% of the activity with 4-nitrophenyl acetate); Lactiplantibacillus plantarum [Esteban-Torres 2014]
- 4-nitrophenyl octanoate + H2O -> 4-nitrophenol + octanoate; Lacticaseibacillus casei [Fenster 2003]
- 4-nitrophenyl palmitate + H2O -> 4-nitrophenol + palmitate; Saccharolobus solfataricus [Park 2008]
- 4-nitrophenyl palmitate + H2O -> 4-nitrophenol + palmitate (about 5% of the activity with 4-nitrophenyl acetate); Lactiplantibacillus plantarum [Esteban-Torres 2014]
- 4-nitrophenyl pentanoate + H2O -> 4-nitrophenol + pentanoate; Lacticaseibacillus casei [Fenster 2003]
- 4-nitrophenyl phosphate + H2O -> 4-nitrophenol + phosphate; Saccharolobus solfataricus, Saccharolobus solfataricus P1 [Park 2008]
- 4-nitrophenyl propionate + H2O -> 4-nitrophenol + propionate; Lactobacillus helveticus, Lactobacillus helveticus CNRZ32, Lacticaseibacillus casei [Fenster 2000, Fenster 2003]
- 4-nitrophenyl propionate + H2O -> 4-nitrophenol + propionate (activity is 1.5fold higher than that with PON1 (P27169 (UniProt))); Homo sapiens [Draganov 2005]
- 4-nitrophenyl propionate + H2O -> 4-nitrophenol + propionate (activity is 8.7fold higher than that with PON1 (P27169 (UniProt))); Homo sapiens [Draganov 2005]

References:
[Johnson 1988] Johnson, K.G.; Fontana, J.D.; MacKenzie, C.R. Measurement of acetylxylan esterase in Streptomyces (1988), Methods Enzymol., 160, 551-560.
[Toshimitsu 1986] Toshimitsu, N.; Hamada, H.; Kojima, M. Purification and some properties of an esterase from yeast (1986), J. Ferment. Technol., 64, 459-462.
[Matern 1983] Matern, U. Acylhydrolases from parsley (Petroselinum hortense). Relative distribution and properties of four esterases hydrolyzing malonic acid hemiesters of flavonoid glucosides (1983), Arch. Biochem. Biophys., 224, 261-271.
[Murthy 1980] Murthy, R.C.; Saxena, P. Esterase activity in the hepatopancreas of Macrobrachium lamerrei (Crustacea: Decapoda) (1980), Experientia, 36, 323-325.
[Don 1975] Don, M.M.; Masters, C.J.; Winzor, D.J. Further evidence for the concept of bovine plasma arylesterase as a lipoprotein (1975), Biochem. J., 151, 625-630.
[Ecobichon 1974] Ecobichon, D.J. Characterization of the esterases of feline serum (1974), Can. J. Biochem., 52, 1073-1078.
[Kitchen 1973] Kitchen, B.J.; Masters, C.J.; Winzor, D.J. Effects of lipid removal on the molecular size and kinetic properties of bovine plasma arylesterase (1973), Biochem. J., 135, 93-99.
[Bosmann 1972] Bosmann, H.B. Membrane marker enzymes. Characterization of an arylesterase of guinea pig cerebral cortex utilizing p-nitrophenyl acetate as substrate (1972), Biochim. Biophys. Acta, 276, 180-191.
[Reiner 1995] Reiner, E.; Simeon-Rudolf, V.; Skrinjaric-Spoljar, M. Catalytic properties and distribution profiles of paraoxonase and cholinesterase phenotypes in human sera (1995), Toxicol. Lett., 82/83, 447-452.
[Smolen 1991] Smolen, A.; Eckerson, H.W.; Gan, K.N.; Hailat, N.; La Du, B.N. Characteristics of the genetically determined allozymic forms of human serum paraoxonase/arylesterase (1991), Drug Metab. Dispos., 19, 107-112.
[Haagen 1992] Haagen, L.; Brock, A. A new automated method for phenotyping arylesterase (EC 3.1.1.2) based upon inhibition of enzymatic hydrolysis of 4-nitrophenyl acetate by phenyl acetate (1992), Eur. J. Clin. Chem. Clin. Biochem., 30, 391-395.
[Kuo 1995] Kuo, C.L.; La Du, B.N. Comparison of purified human and rabbit serum paraoxonases (1995), Drug Metab. Dispos., 23, 935-944.
[Rodrigo 2003] Rodrigo, L.; Gil, F.; Hernandez, A.F.; Lopez, O.; Pla, A. Identification of paraoxonase 3 in rat liver microsomes: purification and biochemical properties (2003), Biochem. J., 376, 261-268.
[Lorentz 2001] Lorentz, K.; Wirtz, W.; Weiss, T. Continuous monitoring of arylesterase in human serum (2001), Clin. Chim. Acta, 308, 69-78.
[Billecke 2000] Billecke, S.; Draganov, D.; Counsell, R.; Stetson, P.; Watson, C.; Hsu, C.; La Du, B.N. Human serum paraoxonase (PON1) isozymes Q and R hydrolyze lactones and cyclic carbonate esters (2000), Drug Metab. Dispos., 28, 1335-1342.
[Fenster 2000] Fenster, K.M.; Parkin, K.L.; Steele, J.L. Characterization of an arylesterase from Lactobacillus helveticus CNRZ32 (2000), J. Appl. Microbiol., 88, 572-583.
[Fenster 2003] Fenster, K.M.; Parkin, K.L.; Steele, J.L. Nucleotide sequencing, purification, and biochemical properties of an arylesterase from Lactobacillus casei LILA (2003), J. Dairy Sci., 86, 2547-2557.
[Cummins 2001] Cummins, I.; Burnet, M.; Edwards, R. Biochemical characterization of esterases active in hydrolysing xenobiotics in wheat and competing weeds (2001), Physiol. Plant., 113, 477-485.
[Lu 2005] Lu, H.; Zhu, J.; Zang, Y.; Ze, Y.; Qin, J. Cloning, high level expression of human paraoxonase-3 in Sf9 cells and pharmacological characterization of its product (2005), Biochem. Pharmacol., 70, 1019-1025.
[Khersonsky 2005] Khersonsky, O.; Tawfik, D.S. Structure-reactivity studies of serum paraoxonase PON1 suggest that its native activity is lactonase (2005), Biochemistry, 44, 6371-6382.
[Nguyen 2004] Nguyen, S.D.; Sok, D.E. Effect of 3,4-dihydroxyphenylalanine on Cu2+-induced inactivation of HDL-associated paraoxonase1 and oxidation of HDL; inactivation of paraoxonase1 activity independent of HDL lipid oxidation (2004), Free Radic. Res., 38, 969-976.
[Khersonsky 2006] Khersonsky, O.; Tawfik, D.S. The histidine 115-histidine 134 dyad mediates the lactonase activity of mammalian serum paraoxonases (2006), J. Biol. Chem., 281, 7649-7656.
[Draganov 2005] Draganov, D.I.; Teiber, J.F.; Speelman, A.; Osawa, Y.; Sunahara, R.; La Du, B.N. Human paraoxonases (PON1, PON2, and PON3) are lactonases with overlapping and distinct substrate specificities (2005), J. Lipid Res., 46, 1239-1247.
[Harel 2004] Harel, M.; Aharoni, A.; Gaidukov, L.; Brumshtein, B.; Khersonsky, O.; Meged, R.; Dvir, H.; Ravelli, R.B.G.; McCarthy, A.; Toker, L.; Silman, I.; Sussman, J.L.; Tawfik, D.S. Structure and evolution of the serum paraoxonase family of detoxifying and anti-atherosclerotic enzymes (2004), Nat. Struct. Mol. Biol., 11, 412-419.
[Aharoni 2004] Aharoni, A.; Gaidukov, L.; Yagur, S.; Toker, L.; Silman, I.; Tawfik, D.S. Directed evolution of mammalian paraoxonases PON1 and PON3 for bacterial expression and catalytic specialization (2004), Proc. Natl. Acad. Sci. USA, 101, 482-487.
[Roodveldt 2005] Roodveldt, C.; Tawfik, D.S. Directed evolution of phosphotriesterase from Pseudomonas diminuta for heterologous expression in Escherichia coli results in stabilization of the metal-free state (2005), Protein Eng. Des. Sel., 18, 51-58.
[Cheeseman 2004] Cheeseman, J.D.; Tocilj, A.; Park, S.; Schrag, J.D.; Kazlauskas, R.J. Structure of an aryl esterase from Pseudomonas fluorescens (2004), Acta Crystallogr. Sect. D, 60, 1237-1243.
[Young 2005] Young, S.J.; Gunning, R.V.; Moores, G.D. The effect of piperonyl butoxide on pyrethroid-resistance-associated esterases in Helicoverpa armigera (Huebner) (Lepidoptera: Noctuidae) (2005), Pest Manag. Sci., 61, 397-401.
[Zhou 2004] Zhou, X.; Scharf, M.E.; Sarath, G.; Meinke, L.J.; Chandler, L.D.; Siegfried, B.D. Partial purification and characterization of a methyl-parathion resistance-associated general esterase in Diabrotica virgifera virgifera (Coleoptera: Chrysomelidae) (2004), Pestic. Biochem. Physiol., 78, 114-125.
[Lu 2006] Lu, H.; Zhu, J.; Zang, Y.; Ze, Y.; Qin, J. Cloning, purification, and refolding of human paraoxonase-3 expressed in Escherichia coli and its characterization (2006), Protein Expr. Purif., 46, 92-99.
[Moon 2005] Moon, A.P.; Smith, T.J. Organophosphate inhibition of an arylesterase from Lumbricus terrestris and reversal by pralidoxime (2005), Soil Biol. Biochem., 37, 1211-1213.
[Sirivarasai 2007] Sirivarasai, J.; Kaojarern, S.; Yoovathaworn, K.; Sura, T. Paraoxonase (PON1) polymorphism and activity as the determinants of sensitivity to organophosphates in human subjects (2007), Chem. Biol. Interact., 168, 184-192.
[Can Demirdoegen 2008] Can Demirdoegen, B.; Tuerkanoglu, A.; Bek, S.; Sanisoglu, Y.; Demirkaya, S.; Vural, O.; Arinc, E.; Adali, O. Paraoxonase/arylesterase ratio, PON1 192Q/R polymorphism and PON1 status are associated with increased risk of ischemic stroke (2008), Clin. Biochem., 41, 1-9.
[Isik 2007] Isik, A.; Koca, S.S.; Ustundag, B.; Celik, H.; Yildirim, A. Paraoxonase and arylesterase levels in rheumatoid arthritis (2007), Clin. Rheumatol., 26, 342-348.
[Gur 2006] Gur, M.; Aslan, M.; Yildiz, A.; Demirbag, R.; Yilmaz, R.; Selek, S.; Erel, O.; Ozdogru, I. Paraoxonase and arylesterase activities in coronary artery disease (2006), Eur. J. Clin. Invest., 36, 779-787.
[Renault 2006] Renault, F.; Chabriere, E.; Andrieu, J.; Dublet, B.; Masson, P.; Rochu, D. Tandem purification of two HDL-associated partner proteins in human plasma, paraoxonase (PON1) and phosphate binding protein (HPBP) using hydroxyapatite chromatography (2006), J. Chromatogr. B, 836, 15-21.
[Park 2006] Park, C.H.; Nguyen, S.D.; Kim, M.R.; Jeong, T.S.; Sok, D.E. Differential effect of lysophospholipids on activities of human plasma paraoxonase1, either soluble or lipid-bound (2006), Lipids, 41, 371-380.
[Farid 2008] Farid, A.S.; Nakahara, K.; Murakami, N.; Hayashi, T.; Horii, Y. Decreased serum paraoxonase-1 activity during intestinal nematode (Nippostrongylus brasiliensis) infection in rats (2008), Am. J. Trop. Med. Hyg., 78, 770-776.
[Kanamori-Kataoka 2009] Kanamori-Kataoka, M.; Seto, Y. Paraoxonase activity against nerve gases measured by capillary electrophoresis and characterization of human serum paraoxonase (PON1) polymorphism in the coding region (Q192R) (2009), Anal. Biochem., 385, 94-100.
[Efrat 2009] Efrat, M.; Rosenblat, M.; Mahmood, S.; Vaya, J.; Aviram, M. Di-oleoyl phosphatidylcholine (PC-18:1) stimulates paraoxonase 1 (PON1) enzymatic and biological activities: in vitro and in vivo studies (2009), Atherosclerosis, 202, 461-469.
[Tavori 2008] Tavori, H.; Khatib, S.; Aviram, M.; Vaya, J. Characterization of the PON1 active site using modeling simulation, in relation to PON1 lactonase activity (2008), Bioorg. Med. Chem., 16, 7504-7509.
[Lopez-Oliva 2009] Lopez-Oliva, E.; Nus, M.; Agis-Torres, A.; Villaro, W.; Sanchez-Montero, J.M.; Munoz-Martinez, E.; Sanchez-Muniz, F.J. Growth hormone improves lipoprotein concentration and arylesterase activity in mice with an atherogenic lipid profile induced by lactalbumin (2009), Br. J. Nutr., 101, 518-526.
[Yildiz 2008] Yildiz, A.; Gur, M.; Demirbag, R.; Yilmaz, R.; Akyol, S.; Aslan, M.; Erel, O. Paraoxonase and arylesterase activities in untreated dipper and non-dipper hypertensive patients (2008), Clin. Biochem., 41, 779-784.
[Kasprzak 2009] Kasprzak, M.; Iskra, M.; Majewski, W.; Wielkoszynski, T. Arylesterase and paraoxonase activity of paraoxonase (PON1) affected by ischemia in the plasma of patients with arterial occlusion of the lower limbs (2009), Clin. Biochem., 42, 50-56.
[Garces 2008] Garces, C.; Lopez-Simon, L.; Rubio, R.; Benavente, M.; Cano, B.; Ortega, H.; de Oya, M. High-density lipoprotein cholesterol and paraoxonase 1 (PON1) genetics and serum PON1 activity in prepubertal children in Spain (2008), Clin. Chem. Lab. Med., 46, 809-813.
[Nus 2008] Nus, M.; Sanchez-Muniz, F.J.; Gago, J.V.; Lopez-Oliva, E.; Sanchez-Montero, J.M. Determination of rat and mice arylesterase activity using serum mimetics (2008), Enzyme Microb. Technol., 43, 252-256.
[Abraham 2008] Abraham, P.; Sugumar, E. Increased glutathione levels and activity of PON1 (phenyl acetate esterase) in the liver of rats after a single dose of cyclophosphamide: a defense mechanism? (2008), Exp. Toxicol. Pathol., 59, 301-306.
[Rozenberg 2008] Rozenberg, O.; Shiner, M.; Aviram, M.; Hayek, T. Paraoxonase 1 (PON1) attenuates diabetes development in mice through its antioxidative properties (2008), Free Radic. Biol. Med., 44, 1951-1959.
[Liu 2008] Liu, Y.; Mackness, B.; Mackness, M. Comparison of the ability of paraoxonases 1 and 3 to attenuate the in vitro oxidation of low-density lipoprotein and reduce macrophage oxidative stress (2008), Free Radic. Biol. Med., 45, 743-748.
[Chang 2008] Chang, P.; Long, D.; Sun, Q.; Wang, Q.; Bu, Y.; Wu, Y. Identification and characterization of a splice variant of the catalytic domain of mouse NTE-related esterase (2008), Gene, 417, 43-50.
[Camuzcuoglu 2009a] Camuzcuoglu, H.; Arioz, D.T.; Toy, H.; Kurt, S.; Celik, H.; Erel, O. Serum paraoxonase and arylesterase activities in patients with epithelial ovarian cancer (2009), Gynecol. Oncol., 112, 481-485.
[Keskin 2009] Keskin, M.; Dolar, E.; Dirican, M.; Kiyici, M.; Yilmaz, Y.; Gurel, S.; Nak, S.G.; Erdinc, S.; Gulten, M. Baseline and salt-stimulated paraoxonase and arylesterase activities in patients with chronic liver disease: Relation with disease severity (2009), Intern. Med. J., 39, 243-248.
[Rock 2008] Rock, W.; Rosenblat, M.; Miller-Lotan, R.; Levy, A.P.; Elias, M.; Aviram, M. Consumption of wonderful variety pomegranate juice and extract by diabetic patients increases paraoxonase 1 association with high-density lipoprotein and stimulates its catalytic activities (2008), J. Agric. Food Chem., 56, 8704-8713.
[Park 2008] Park, Y.J.; Yoon, S.J.; Lee, H.B. A novel thermostable arylesterase from the archaeon Sulfolobus solfataricus P1: purification, characterization, and expression (2008), J. Bacteriol., 190, 8086-8095.
[Pasca 2010] Pasca, S.P.; Dronca, E.; Nemes, B.; Kaucsar, T.; Endreffy, E.; Iftene, F.; Benga, I.; Cornean, R.; Dronca, M. Paraoxonase 1 activities and polymorphisms in autism spectrum disorders (2010), J. Cell. Mol. Med., 14, 600-607.
[Stoltz 2008] Stoltz, D.A.; Ozer, E.A.; Taft, P.J.; Barry, M.; Liu, L.; Kiss, P.J.; Moninger, T.O.; Parsek, M.R.; Zabner, J. Drosophila are protected from Pseudomonas aeruginosa lethality by transgenic expression of paraoxonase-1 (2008), J. Clin. Invest., 118, 3123-3131.
[Jaichander 2008] Jaichander, P.; Selvarajan, K.; Garelnabi, M.; Parthasarathy, S. Induction of paraoxonase 1 and apolipoprotein A-I gene expression by aspirin (2008), J. Lipid Res., 49, 2142-2148.
[Kim 2008] Kim, S.B.; Lee, W.; Ryu, Y.W. Cloning and characterization of thermostable esterase from Archaeoglobus fulgidus (2008), J. Microbiol., 46, 100-107.
[Hu 2009] Hu, X.; Jiang, X.; Lenz, D.E.; Cerasoli, D.M.; Wallqvist, A. In silico analyses of substrate interactions with human serum paraoxonase 1 (2009), Proteins, 75, 486-498.
[Richter 2009] Richter, R.J.; Jarvik, G.P.; Furlong, C.E. Paraoxonase 1 (PON1) status and substrate hydrolysis (2009), Toxicol. Appl. Pharmacol., 235, 1-9.
[Antognelli 2009] Antognelli, C.; Gambelunghe, A.; Del Buono, C.; Murgia, N.; Talesa, V.N.; Muzi, G. Crystalline silica Min-U-Sil 5 induces oxidative stress in human bronchial epithelial cells BEAS-2B by reducing the efficiency of antiglycation and antioxidant enzymatic defenses (2009), Chem. Biol. Interact., 182, 13-21.
[Hwang 2010] Hwang, H.; Kim, S.; Yoon, S.; Ryu, Y.; Lee, S.Y.; Kim, T.D. Characterization of a novel oligomeric SGNH-arylesterase from Sinorhizobium meliloti 1021 (2010), Int. J. Biol. Macromol., 46, 145-152.
[Grassano 2009] Grassano, A.E.; Ronchi, A.L.; Garcia, P.G.; Mazzaferro, L.; Breccia, J.D. Quantitative relationship between maximum growth rates and the intracellular pattern of alpha-esterase and beta-esterase activity of leguminous infecting bacteria (2009), New Biotechnol., 26, 234-238.
[Hwang 2011] Hwang, H.; Kim, S.; Park, S.; Ngo, T.D.; Kim, K.K.; Kim, T.D. Crystallization and diffraction analysis of Sm23: an SGNH-family arylesterase from Sinorhizobium meliloti 1021 (2011), Acta Crystallogr. Sect. F, 67, 572-574.
[Wang 2011] Wang, G.; Meng, K.; Luo, H.; Wang, Y.; Huang, H.; Shi, P.; Pan, X.; Yang, P.; Yao, B. Molecular cloning and characterization of a novel SGNH arylesterase from the goat rumen contents (2011), Appl. Microbiol. Biotechnol., 91, 1561-1570.
[Valiyaveettil 2010] Valiyaveettil, M.; Alamneh, Y.; Biggemann, L.; Soojhawon, I.; Doctor, B.P.; Nambiar, M.P. Efficient hydrolysis of the chemical warfare nerve agent tabun by recombinant and purified human and rabbit serum paraoxonase 1 (2010), Biochem. Biophys. Res. Commun., 403, 97-102.
[Valiyaveettil 2011a] Valiyaveettil, M.; Alamneh, Y.; Rezk, P.; Biggemann, L.; Perkins, M.W.; Sciuto, A.M.; Doctor, B.P.; Nambiar, M.P. Protective efficacy of catalytic bioscavenger, paraoxonase 1 against sarin and soman exposure in guinea pigs (2011), Biochem. Pharmacol., 81, 800-809.
[Valiyaveettil 2011b] Valiyaveettil, M.; Alamneh, Y.; Biggemann, L.; Soojhawon, I.; Farag, H.A.; Agrawal, P.; Doctor, B.P.; Nambiar, M.P. In vitro efficacy of paraoxonase 1 from multiple sources against various organophosphates (2011), Toxicol. In Vitro, 25, 905-913.
[Hiblot 2012] Hiblot, J.; Gotthard, G.; Chabriere, E.; Elias, M. Structural and enzymatic characterization of the lactonase SisLac from Sulfolobus islandicus (2012), PLoS One, 7, e47028.
[Bavec 2014] Bavec, A.; Knez, D.; Makovec, T.; Stojan, J.; Gobec, S.; Golicnik, M. Exploring the aryl esterase catalysis of paraoxonase-1 through solvent kinetic isotope effects and phosphonate-based isosteric analogues of the tetrahedral reaction intermediate (2014), Biochimie, 106, 184-186.
[Debord 2014] Debord, J.; Bollinger, J.C.; Harel, M.; Dantoine, T. Temperature dependence of binding and catalysis for human serum arylesterase/paraoxonase (2014), Biochimie, 97, 72-77.
[Bzdrenga 2014] Bzdrenga, J.; Hiblot, J.; Gotthard, G.; Champion, C.; Elias, M.; Chabriere, E. SacPox from the thermoacidophilic crenarchaeon Sulfolobus acidocaldarius is a proficient lactonase (2014), BMC Res. Notes, 7, 333.
[Navarro-Gonzalez 2012] Navarro-Gonzalez, I.; Sanchez-Ferrer, A.; Garcia-Carmona, F. Molecular characterization of a novel arylesterase from the wine-associated acetic acid bacterium Gluconobacter oxidans 621H (2012), J. Agric. Food Chem., 60, 10789-10795.
[Esteban-Torres 2014] Esteban-Torres, M.; Barcenilla, J.M.; Mancheno, J.M.; de las Rivas, B.; Munoz, R. Characterization of a versatile arylesterase from Lactobacillus plantarum active on wine esters (2014), J. Agric. Food Chem., 62, 5118-5125.
[Kallnik 2014] Kallnik, V.; Bunescu, A.; Sayer, C.; Bräsen, C.; Wohlgemuth, R.; Littlechild, J.; Siebers, B. Characterization of a phosphotriesterase-like lactonase from the hyperthermoacidophilic crenarchaeon Vulcanisaeta moutnovskia (2014), J. Biotechnol., 190, 11-17.
[Abulimite 2015] Abulimite, Z.; Mu, X.; Xiao, S.; Liu, M.; Li, Q.; Chen, G. New chemiluminescent substrates of paraoxonase 1 with improved specificity synthesis and properties (2015), Appl. Biochem. Biotechnol., 176, 301-316 .
[Inmaculada 2016] Inmaculada, N.; Francisco, G. Characterization of cross-linked immobilized arylesterase from Gluconobacter oxydans 621H with activity toward cephalosporin C and 7-aminocephalosporanic acid (2016), Biotechnol. Prog., 32, 36-42 .
[Le 2015] Le, Q.A.; Chang, R.; Kim, Y.H. Rational design of paraoxonase 1 (PON1) for the efficient hydrolysis of organophosphates (2015), Chem. Commun. (Camb.), 51, 14536-14539 .
[Haernvall 2017] Haernvall, K.; Zitzenbacher, S.; Yamamoto, M.; Schick, M.B.; Ribitsch, D.; Guebitz, G.M. A new arylesterase from Pseudomonas pseudoalcaligenes can hydrolyze ionic phthalic polyesters (2017), J. Biotechnol., 257, 70-77 .